EC 6.3.5.13: lipid II isoglutaminyl synthase (glutamine-hydrolyzing)

Class: Ligases (EC 6.-.-.-) > Forming carbon-nitrogen bonds (EC 6.3.-.-) > Carbon--nitrogen ligases with glutamine as amido-N-donor (EC 6.3.5.-)
Reaction catalysed:
- beta-D-GlcNAc-(1->4)-Mur2Ac(oyl-L-Ala-gamma-D-Glu-L-Lys-D-Ala-D-Ala)-di-trans,octa-cis-undecaprenyl diphosphate + L-glutamine + ATP + H2O = beta-D-GlcNAc-(1->4)-Mur2Ac(oyl-L-Ala-D-isoglutaminyl-L-Lys-D-Ala-D-Ala)-di-trans,octa-cis-undecaprenyl diphosphate + L-glutamate + ADP + phosphate + H(+)
Rhea reactions: beta-D-GlcNAc-(1->4)-Mur2Ac(oyl-L-Ala-gamma-D-Glu-L-Lys-D-Ala-D-Ala)-di-trans,octa-cis-undecaprenyl diphosphate + L-glutamine + ATP + H2O = beta-D-GlcNAc-(1->4)-Mur2Ac(oyl-L-Ala-D-isoglutaminyl-L-Lys-D-Ala-D-Ala)-di-trans,octa-cis-undecaprenyl diphosphate + L-glutamate + ADP + phosphate + H(+) (RHEA:57928)
Comments:
- The enzyme complex, found in Gram-positive bacteria, consists of two subunits.
- A glutaminase subunit (cf. EC 3.5.1.2) produces an ammonia molecule that is channeled to a ligase subunit, which adds it to the activated D-glutamate residue of lipid II, converting it to an isoglutamine residue.
Pathways recorded on its proteins:
- Cell wall biogenesis; peptidoglycan biosynthesis (6)

Swiss-Prot proteins (6 in 3 organisms):
- Staphylococcus aureus (strain COL): gatD (A0A0H2WZ38), murT (A0A0H2WZQ7)
- Staphylococcus aureus (strain N315): gatD (A0A0H3JN63), murT (A0A0H3JUU7)
- Streptococcus pneumoniae (strain ATCC BAA-255 / R6): gatD (Q8DNZ8), murT (Q8DNZ9)
